Curated chemical-gene interactions, Comparative Toxicogenomics Database
Organism: Homo sapiens

Interactions in context:
- CYP2C9 protein results in increased chemical synthesis of the compound (PMID 15155557)

Compound: hydroxymethyltolbutamide (MeSH C031014)
